Pathway: 1-deoxy-D-xylulose 5-phosphate biosynthesis
Organism: Rhizorhabdus wittichii (strain DSM 6014 / CCUG 31198 / JCM 15750 / NBRC 105917 / EY 4224 / RW1) (Sphingomonas wittichii)

Class: Metabolic intermediate biosynthesis

Sub-pathway: 1-deoxy-D-xylulose 5-phosphate from D-glyceraldehyde 3-phosphate and pyruvate
Step 1 of 1: 1-deoxy-D-xylulose-5-phosphate synthase, gene dxs (Swit_1461), UniProt A5V6A9, EC 2.2.1.7
  D-glyceraldehyde 3-phosphate + pyruvate + H(+) = 1-deoxy-D-xylulose 5-phosphate + CO2 [RHEA:12605]
  Cofactors: Mg(2+), thiamine diphosphate
  Function: Catalyzes the acyloin condensation reaction between C atoms 2 and 3 of pyruvate and glyceraldehyde 3-phosphate to yield 1-deoxy-D-xylulose-5-phosphate (DXP).
  Evidence for the pathway: by sequence model
